glucagon-like peptide 1 (7-36)amide
Rattus norvegicus, Comparative Toxicogenomics Database, MeSH C055453

Glucagon-like peptide 1 (7-36)amide analog results in increased activity of protein:
- Gcgr, Glp1r (PMID 32726590)

Glucagon-like peptide 1 (7-36)amide analog results in decreased expression of mRNA:
- Kiss1 (PMID 32726590)

Glucagon-like peptide 1 (7-36)amide analog results in decreased secretion of protein:
- Lep (PMID 32726590)

Glucagon-like peptide 1 (7-36)amide analog results in decreased expression of protein:
- Lhb (PMID 32726590)

Interactions in context:
- KISS1 protein modified form inhibits the reaction [glucagon-like peptide 1 (7-36)amide analog results in decreased expression of LHB protein] (PMID 32726590)
- KISS1 protein modified form inhibits the reaction [glucagon-like peptide 1 (7-36)amide analog results in decreased secretion of Testosterone] (PMID 32726590)

Effects on cell and tissue processes:
- glucagon-like peptide 1 (7-36)amide analog affects cervix development, in Serum (PMID 32726590)
- glucagon-like peptide 1 (7-36)amide analog affects female genitalia morphogenesis, in Serum (PMID 32726590)
- glucagon-like peptide 1 (7-36)amide analog affects glucose homeostasis, in Serum (PMID 32726590)
- [glucagon-like peptide 1 (7-36)amide analog affects glucose homeostasis] which results in decreased abundance of Blood Glucose, in Serum (PMID 32726590)
- glucagon-like peptide 1 (7-36)amide analog affects hypophysis morphogenesis, in Serum (PMID 32726590)
- glucagon-like peptide 1 (7-36)amide analog affects male genitalia morphogenesis, in Serum (PMID 32726590)
- glucagon-like peptide 1 (7-36)amide analog affects mammary gland morphogenesis, in Serum (PMID 32726590)
- [glucagon-like peptide 1 (7-36)amide analog results in increased negative regulation of multicellular organism growth] which results in decreased multicellular organismal reproductive process, in Body Regions (PMID 32726590)
- glucagon-like peptide 1 (7-36)amide analog results in increased negative regulation of adipose tissue development, in Intra-Abdominal Fat (PMID 32726590)
- glucagon-like peptide 1 (7-36)amide analog results in increased negative regulation of adipose tissue development, in Subcutaneous Fat (PMID 32726590)
- LEP protein promotes the reaction [glucagon-like peptide 1 (7-36)amide analog results in increased negative regulation of adipose tissue development], in Subcutaneous Fat (PMID 32726590)
- glucagon-like peptide 1 (7-36)amide analog results in increased negative regulation of multicellular organism growth, in Body Regions (PMID 32726590)
- glucagon-like peptide 1 (7-36)amide analog results in increased negative regulation of organ growth, in Pituitary Gland (PMID 32726590)
- glucagon-like peptide 1 (7-36)amide analog results in increased negative regulation of testosterone secretion, in Subcutaneous Fat (PMID 32726590)
- glucagon-like peptide 1 (7-36)amide analog affects prostate gland morphogenesis, in Serum (PMID 32726590)
- glucagon-like peptide 1 (7-36)amide analog affects seminal vesicle morphogenesis, in Serum (PMID 32726590)
- glucagon-like peptide 1 (7-36)amide analog affects uterus morphogenesis, in Serum (PMID 32726590)
- glucagon-like peptide 1 (7-36)amide analog affects vagina development, in Serum (PMID 32726590)
